MNXR185553: N-hydroxy-2-acetamidofluorene reductase

Reaction: NAD(P) + 2-acetamidofluorene + H2O = NAD(P)H
Not balanced or not checked.
Compounds:
- NAD(P) (MNXM137; metacycM:NAD-P-OR-NOP), C21H25N7O14P2*, charge -1, SMILES [*]O[C@@H]1[C@H](O)[C@@H](COP(=O)([O-])OP(=O)([O-])OC[C@H]2O[C@@H]([N+]3=CC=CC(C(N)=O)=C3)[C@H](O)[C@@H]2O)O[C@H]1N1C=NC2=C(N)N=CN=C21
- 2-acetamidofluorene (MNXM2317; chebi:17356), C15H13NO, charge 0, SMILES CC(=O)NC1=CC2=C(C=C1)C1=C(C=CC=C1)C2
- H2O (WATER; mnx:WATER), H2O, charge 0, SMILES [H]O[H]
- NAD(P)H (MNXM162231; metacycM:NADH-P-OR-NOP), C21H26N7O14P2*, charge -2, SMILES [*]O[C@@H]1[C@H](O)[C@@H](COP(=O)([O-])OP(=O)([O-])OC[C@H]2O[C@@H](N3C=CCC(C(N)=O)=C3)[C@H](O)[C@@H]2O)O[C@H]1N1C=NC2=C1N=CN=C2N
EC numbers: 1.7.1.12 (N-hydroxy-2-acetamidofluorene reductase)

The same reaction in each source database:
- ModelSEED rxn44127: H2O + 2-Acetamidofluorene + NAD-P-OR-NOP = H+ + NADH-P-OR-NOP
